Allicin and Digestive System Cancers: From Chemical Structure to Its Therapeutic Opportunities
Allicin and Digestive System Cancers: From Chemical Structure to Its Therapeutic Opportunities. Mahshad Sarvizadeh, et al. Front Oncol. 2021;11:650256. PMC8111078, F2

Allicin biosynthesis: Two biosynthetic routes result in S-allylcysteine. The observation of 14C-labeled S-allylcysteine following feeding plants with 14C-labeled serine and applying several alkyl mercaptans led Granroth to posit that serine is one potential substrate for S-allylcysteine biosynthesis. Another pathway resulted from GSH to S-allylcysteine. The allyl-group source has yet to be determined. S-allylcysteine, after oxidization, is converted to alliin as an “inactive” precursor of allicin. Enzymatic hydrolysis of alliin produces allyl sulfenic acid, which can be condensed spontaneously to allicin. This figure adapted from Borlinghaus et al. ().
